Reaction: Pyruvate + ATP <-> Phosphoenolpyruvate + ADP (SABIO-RK) (part 3 of 10)

Lactococcus lactis subsp. lactis: pyruvate kinase (EC 2.7.1.40), pyk (Q07637). Source: The effect of monovalent and divalent cations on the activity of Streptococcus lactis C10 pyruvate kinase (PMID 14688).
  ADP + Phosphoenolpyruvate => Pyruvate + ATP; activated by Fructose 1,6-bisphosphate; cofactor Mg2+, NH4+; rate law Hill Cooperativity; pH 7.5; S_half(NH4+) 0.007 M, concentration(Mg2+) 0.0033 M, concentration(Phosphoenolpyruvate) 0.001 M, Hill coefficient(NH4+) 1.55, concentration(ADP) 0.0033 M, concentration(NH4+) 0.0005 to 0.02 M, concentration(Fructose 1,6-bisphosphate) 0.001 M, concentration(unknown compound) 0.001 mg/ml
  ADP + Phosphoenolpyruvate => Pyruvate + ATP; activated by Fructose 1,6-bisphosphate; cofactor Mg2+, K+; rate law Hill Cooperativity; pH 7.5; concentration(Fructose 1,6-bisphosphate) 0.001 M, Hill coefficient(K+) 1.55, concentration(ADP) 0.0033 M, concentration(unknown compound) 0.001 mg/ml, S_half(K+) 0.0094 M, concentration(K+) 0.0005 to 0.02 M, concentration(Phosphoenolpyruvate) 0.001 M, concentration(Mg2+) 0.0033 M
  ADP + Phosphoenolpyruvate => ATP + Pyruvate; activated by Fructose 1,6-bisphosphate; cofactor Mn2+, K+; rate law Hill Cooperativity; pH 7.5; concentration(unknown compound) 0.001 mg/ml, S_half(Mn2+) 0.00046 M, Hill coefficient(Mn2+) 1.7, concentration(ADP) 0.0033 M, concentration(Phosphoenolpyruvate) 0.001 M, concentration(Fructose 1,6-bisphosphate) 0.001 M, concentration(K+) 0.0133 M, concentration(Mn2+) 0 to 0.002 M
  ADP + Phosphoenolpyruvate => ATP + Pyruvate; activated by Fructose 1,6-bisphosphate; cofactor K+, Mg2+; rate law Hill Cooperativity; pH 7.5; concentration(ADP) 0.0033 M, concentration(Phosphoenolpyruvate) 0.001 M, Hill coefficient(Mg2+) 2.3, concentration(unknown compound) 0.001 mg/ml, concentration(K+) 0.0133 M, S_half(Mg2+) 0.0009 M, concentration(Mg2+) 0 to 0.002 M, concentration(Fructose 1,6-bisphosphate) 0.001 M
  Phosphoenolpyruvate + ADP => Pyruvate + ATP; activated by Fructose 1,6-bisphosphate; cofactor Co2+, K+; rate law Hill Cooperativity; pH 7.5; concentration(unknown compound) 0.001 mg/ml, concentration(K+) 0.0133 M, S_half(Co2+) 0.0009 M, Hill coefficient(Co2+) 1.6, concentration(Co2+) 0 to 0.002 M, concentration(ADP) 0.0033 M, concentration(Fructose 1,6-bisphosphate) 0.001 M, concentration(Phosphoenolpyruvate) 0.001 M
  ADP + Phosphoenolpyruvate => Pyruvate + ATP; activated by Fructose 1,6-bisphosphate; inhibited by Mg2+; cofactor K+; rate law Inhibition; pH 7.5; Hill coefficient(Mg2+) -2.5, concentration(ADP) 0.0033 M, concentration(Fructose 1,6-bisphosphate) 0.001 M, concentration(Mg2+) 0 to 0.08 M, concentration(unknown compound) 0.001 mg/ml, IC50(Mg2+) 0.036 M, concentration(Phosphoenolpyruvate) 0.001 M, concentration(K+) 0.0133 M
  ADP + Phosphoenolpyruvate => ATP + Pyruvate; activated by Fructose 1,6-bisphosphate; inhibited by Zn2+; cofactor Mg2+, K+; rate law Inhibition; pH 7.5; concentration(Fructose 1,6-bisphosphate) 0.001 M, concentration(Zn2+) 5e-05 to 0.001 M, IC50(Zn2+) 7e-05 M, concentration(Phosphoenolpyruvate) 0.001 M, concentration(K+) 0.0133 M, concentration(Mg2+) 0.0033 M, Hill coefficient(Zn2+) -1.6, concentration(unknown compound) 0.00083 mg/ml, concentration(ADP) 0.0033 M
  ADP + Phosphoenolpyruvate => ATP + Pyruvate; activated by Fructose 1,6-bisphosphate; inhibited by Ca2+; cofactor K+, Mg2+; rate law Inhibition; pH 7.5; concentration(K+) 0.0133 M, IC50(Ca2+) 0.001 M, concentration(Phosphoenolpyruvate) 0.001 M, concentration(unknown compound) 0.00083 mg/ml, concentration(Ca2+) 0.0002 to 0.01 M, concentration(ADP) 0.0033 M, Hill coefficient(Ca2+) -1.55, concentration(Mg2+) 0.0033 M, concentration(Fructose 1,6-bisphosphate) 0.001 M
  Phosphoenolpyruvate + ADP => Pyruvate + ATP; activated by Fructose 1,6-bisphosphate; inhibited by Ni2+; cofactor Mg2+, K+; rate law Inhibition; pH 7.5; concentration(unknown compound) 0.00083 mg/ml, concentration(ADP) 0.0033 M, concentration(Phosphoenolpyruvate) 0.001 M, concentration(Ni2+) 0.0005 to 0.01 M, IC50(Ni2+) 0.002 M, concentration(K+) 0.0133 M, concentration(Fructose 1,6-bisphosphate) 0.001 M, Hill coefficient(Ni2+) -1.6, concentration(Mg2+) 0.0033 M
  ADP + Phosphoenolpyruvate => Pyruvate + ATP; activated by Fructose 1,6-bisphosphate; inhibited by Ba2+; cofactor Mg2+, K+; rate law Inhibition; pH 7.5; IC50(Ba2+) 0.0032 M, concentration(Ba2+) 0.0005 to 0.01 M, concentration(ADP) 0.0033 M, Hill coefficient(Ba2+) -1.55, concentration(unknown compound) 0.00083 mg/ml, concentration(Fructose 1,6-bisphosphate) 0.001 M, concentration(Mg2+) 0.0033 M, concentration(K+) 0.0133 M, concentration(Phosphoenolpyruvate) 0.001 M
  Phosphoenolpyruvate + ADP => Pyruvate + ATP; activated by Fructose 1,6-bisphosphate; cofactor Mg2+, K+; rate law Hill Cooperativity; pH 7.5; concentration(unknown compound) 0.00083 mg/ml, S_half(Fructose 1,6-bisphosphate) 0.00035 M, concentration(Mg2+) 0.003 M, concentration(K+) 0.0133 M, concentration(Phosphoenolpyruvate) 0.001 M, concentration(ADP) 0.0033 M, Hill coefficient(Fructose 1,6-bisphosphate) 2, concentration(Fructose 1,6-bisphosphate) 0 to 0.001 M
  ADP + Phosphoenolpyruvate => ATP + Pyruvate; activated by Fructose 1,6-bisphosphate; cofactor K+, Mn2+; rate law Hill Cooperativity; pH 7.5; concentration(K+) 0.0133 M, concentration(Mn2+) 0.003 M, concentration(Phosphoenolpyruvate) 0.001 M, concentration(Fructose 1,6-bisphosphate) 0 to 0.001 M, S_half(Fructose 1,6-bisphosphate) 1.5e-05 M, Hill coefficient(Fructose 1,6-bisphosphate) 1, concentration(unknown compound) 0.00083 mg/ml, concentration(ADP) 0.0033 M
  ADP + Phosphoenolpyruvate => ATP + Pyruvate; activated by Fructose 1,6-bisphosphate; cofactor K+, Mg2+; rate law Hill Cooperativity; pH 7.5; Hill coefficient(Phosphoenolpyruvate) 1.2, concentration(Mg2+) 0.003 M, Vmax 0.001117 katal g^-1, concentration(Fructose 1,6-bisphosphate) 0.001 M, S_half(Phosphoenolpyruvate) 0.00018 M, concentration(Phosphoenolpyruvate) 5e-06 to 0.0005 M, concentration(K+) 0.0133 M, concentration(unknown compound) 0.00083 mg/ml, concentration(ADP) 0.0033 M
  ADP + Phosphoenolpyruvate => ATP + Pyruvate; activated by Fructose 1,6-bisphosphate; cofactor Mn2+, K+; rate law Hill Cooperativity; pH 7.5; concentration(Fructose 1,6-bisphosphate) 0.001 M, concentration(ADP) 0.0033 M, concentration(Mn2+) 0.003 M, concentration(unknown compound) 0.00083 mg/ml, concentration(Phosphoenolpyruvate) 5e-06 to 0.0005 M, concentration(K+) 0.0133 M, S_half(Phosphoenolpyruvate) 1.5e-05 M, Vmax 0.0011 katal g^-1, Hill coefficient(Phosphoenolpyruvate) 1.8
  Phosphoenolpyruvate + ADP => ATP + Pyruvate; cofactor Mn2+, K+; rate law Hill Cooperativity; pH 7.5; S_half(Phosphoenolpyruvate) 9e-05 M, concentration(K+) 0.0133 M, Hill coefficient(Phosphoenolpyruvate) 1.3, concentration(ADP) 0.0033 M, concentration(Mn2+) 0.003 M, Vmax 0.0008 katal g^-1, concentration(Phosphoenolpyruvate) 5e-06 to 0.0005 M, concentration(unknown compound) 0.00083 mg/ml
  Phosphoenolpyruvate + ADP => Pyruvate + ATP; activated by Fructose 1,6-bisphosphate; cofactor K+, Mn2+; rate law Hill Cooperativity; pH 7.5; concentration(Fructose 1,6-bisphosphate) 0.001 M, S_half(ADP) 0.0011 M, concentration(Mn2+) 0.003 M, concentration(K+) 0.0133 M, concentration(Phosphoenolpyruvate) 0.001 M, concentration(unknown compound) 0.001 mg/ml, Hill coefficient(ADP) 1, concentration(ADP) 0 to 0.014 M
  Phosphoenolpyruvate + ADP => Pyruvate + ATP; activated by Fructose 1,6-bisphosphate; cofactor Mg2+, K+; rate law Hill Cooperativity; pH 7.5; S_half(ADP) 0.0011 M, concentration(K+) 0.0133 M, concentration(unknown compound) 0.001 mg/ml, concentration(Phosphoenolpyruvate) 0.001 M, concentration(ADP) 0 to 0.014 M, concentration(Fructose 1,6-bisphosphate) 0.001 M, Hill coefficient(ADP) 1, concentration(Mg2+) 0.003 M
  ADP + Phosphoenolpyruvate => ATP + Pyruvate; activated by Fructose 1,6-bisphosphate; cofactor Mg2+, K+; rate law Hill Cooperativity; pH 6.4; concentration(unknown compound) 0.00083 mg/ml, concentration(Fructose 1,6-bisphosphate) 0.001 M, Hill coefficient(Phosphoenolpyruvate) 1, concentration(ADP) 0.0033 M, concentration(K+) 0.0133 M, concentration(Mg2+) 0.0033 M, Km(Phosphoenolpyruvate) 0.0004 M, Vmax 0.00075 katal g^-1
  Phosphoenolpyruvate + ADP => ATP + Pyruvate; activated by Fructose 1,6-bisphosphate; cofactor K+, Mn2+; rate law Hill Cooperativity; pH 6.4; S_half(Phosphoenolpyruvate) 2e-05 M, concentration(Mn2+) 0.0033 M, concentration(unknown compound) 0.00083 mg/ml, concentration(ADP) 0.0033 M, concentration(Fructose 1,6-bisphosphate) 0.001 M, concentration(K+) 0.0133 M, Vmax 0.0007 katal g^-1, Hill coefficient(Phosphoenolpyruvate) 1.7
  ADP + Phosphoenolpyruvate => ATP + Pyruvate; activated by Fructose 1,6-bisphosphate; cofactor K+, Mn2+; rate law Hill Cooperativity; pH 7.5; concentration(unknown compound) 0.00083 mg/ml, concentration(K+) 0.0133 M, S_half(Phosphoenolpyruvate) 2e-05 M, Vmax 0.001283 katal g^-1, concentration(ADP) 0.0033 M, concentration(Fructose 1,6-bisphosphate) 0.001 M, Hill coefficient(Phosphoenolpyruvate) 1.8, concentration(Mn2+) 0.0033 M
  ADP + Phosphoenolpyruvate => ATP + Pyruvate; activated by Fructose 1,6-bisphosphate; cofactor K+, Mg2+; rate law Hill Cooperativity; pH 7.5; concentration(K+) 0.0133 M, concentration(ADP) 0.0033 M, concentration(unknown compound) 0.00083 mg/ml, Vmax 0.001217 katal g^-1, Hill coefficient(Phosphoenolpyruvate) 1, Km(Phosphoenolpyruvate) 0.00018 M, concentration(Fructose 1,6-bisphosphate) 0.001 M, concentration(Mg2+) 0.0033 M
  Phosphoenolpyruvate + ADP => ATP + Pyruvate; activated by Fructose 1,6-bisphosphate; cofactor Mg2+, K+; rate law Hill Cooperativity; pH 8.75; concentration(K+) 0.0133 M, Km(Phosphoenolpyruvate) 0.00013 M, concentration(Fructose 1,6-bisphosphate) 0.001 M, concentration(ADP) 0.0033 M, Vmax 0.0006 katal g^-1, concentration(unknown compound) 0.00083 mg/ml, concentration(Mg2+) 0.0033 M, Hill coefficient(Phosphoenolpyruvate) 1
  ADP + Phosphoenolpyruvate => ATP + Pyruvate; activated by Fructose 1,6-bisphosphate; cofactor Mn2+, K+; rate law Hill Cooperativity; pH 8.75; concentration(ADP) 0.0033 M, concentration(unknown compound) 0.00083 mg/ml, concentration(Mn2+) 0.0033 M, Km(Phosphoenolpyruvate) 0.00013 M, Hill coefficient(Phosphoenolpyruvate) 1.1, concentration(Fructose 1,6-bisphosphate) 0.001 M, Vmax 0.0006 katal g^-1, concentration(K+) 0.0133 M
  Phosphoenolpyruvate + ADP => Pyruvate + ATP; activated by Fructose 1,6-bisphosphate; cofactor Mg2+, K+; rate law Hill Cooperativity; pH 6.4; concentration(K+) 0.0133 M, concentration(unknown compound) 0.00083 mg/ml, concentration(ADP) 0.0033 M, S_half(Fructose 1,6-bisphosphate) 0.00018 M, concentration(Phosphoenolpyruvate) 0.001 M, Vmax 0.0007 katal g^-1, Hill coefficient(Fructose 1,6-bisphosphate) 1.9, concentration(Mg2+) 0.0033 M
  Phosphoenolpyruvate + ADP => ATP + Pyruvate; activated by Fructose 1,6-bisphosphate; cofactor Mn2+, K+; rate law Hill Cooperativity; pH 6.4; concentration(unknown compound) 0.00083 mg/ml, S_half(Fructose 1,6-bisphosphate) 6.5e-06 M, concentration(Phosphoenolpyruvate) 0.001 M, Vmax 0.0006833 katal g^-1, concentration(K+) 0.0133 M, concentration(ADP) 0.0033 M, concentration(Mn2+) 0.0033 M, Hill coefficient(Fructose 1,6-bisphosphate) 1
  ADP + Phosphoenolpyruvate => ATP + Pyruvate; activated by Fructose 1,6-bisphosphate; cofactor K+, Mn2+; rate law Hill Cooperativity; pH 7.5; concentration(Mn2+) 0.0033 M, concentration(unknown compound) 0.00083 mg/ml, Hill coefficient(Fructose 1,6-bisphosphate) 1, concentration(ADP) 0.0033 M, S_half(Fructose 1,6-bisphosphate) 2e-05 M, concentration(Phosphoenolpyruvate) 0.001 M, Vmax 0.001233 katal g^-1, concentration(K+) 0.0133 M
  ADP + Phosphoenolpyruvate => ATP + Pyruvate; activated by Fructose 1,6-bisphosphate; cofactor Mg2+, K+; rate law Hill Cooperativity; pH 7.5; concentration(ADP) 0.0033 M, S_half(Fructose 1,6-bisphosphate) 0.0002 M, concentration(unknown compound) 0.00083 mg/ml, concentration(Phosphoenolpyruvate) 0.001 M, concentration(Mg2+) 0.0033 M, concentration(K+) 0.0133 M, Hill coefficient(Fructose 1,6-bisphosphate) 1.9, Vmax 0.001233 katal g^-1
  Phosphoenolpyruvate + ADP => ATP + Pyruvate; activated by Fructose 1,6-bisphosphate; cofactor Mg2+, K+; rate law Hill Cooperativity; pH 8.75; concentration(unknown compound) 0.00083 mg/ml, S_half(Fructose 1,6-bisphosphate) 0.00045 M, Hill coefficient(Fructose 1,6-bisphosphate) 1, concentration(Phosphoenolpyruvate) 0.001 M, concentration(ADP) 0.0033 M, concentration(K+) 0.0133 M, concentration(Mg2+) 0.0033 M, Vmax 0.0005 katal g^-1
  ADP + Phosphoenolpyruvate => ATP + Pyruvate; activated by Fructose 1,6-bisphosphate; cofactor Mn2+, K+; rate law Hill Cooperativity; pH 8.75; concentration(unknown compound) 0.00083 mg/ml, concentration(Mn2+) 0.0033 M, concentration(Phosphoenolpyruvate) 0.001 M, S_half(Fructose 1,6-bisphosphate) 0.00023 M, concentration(ADP) 0.0033 M, concentration(K+) 0.0133 M, Vmax 0.0004 katal g^-1, Hill coefficient(Fructose 1,6-bisphosphate) 1
Lactococcus lactis subsp. lactis: pyruvate kinase (EC 2.7.1.40), pyk (Q07637). Source: Pyruvate kinase of Streptococcus lactis (PMID 4214503).
  ADP + Phosphoenolpyruvate => Pyruvate + ATP; rate law Hill Cooperativity; pH 7.5, 25 °C; concentration(ADP) 0.005 M, Km(Phosphoenolpyruvate) 0.004 M, concentration(Phosphoenolpyruvate) 0 to 0.01 M, Hill coefficient(Phosphoenolpyruvate) 3.3, specific enz. activity 3.167e-07 katal l^-1
  Phosphoenolpyruvate + ADP => Pyruvate + ATP; activated by Fructose 1,6-bisphosphate; rate law Hill Cooperativity; pH 7.5, 25 °C; concentration(Fructose 1,6-bisphosphate) 0.0002 M, concentration(unknown compound) 0.00022 mg/ml, Hill coefficient(Phosphoenolpyruvate) 2.7, concentration(ADP) 0.005 M, concentration(Phosphoenolpyruvate) 0 to 0.01 M
  Phosphoenolpyruvate + ADP => ATP + Pyruvate; activated by Fructose 1,6-bisphosphate; rate law Hill Cooperativity; pH 7.5, 25 °C; concentration(unknown compound) 0.00022 mg/ml, concentration(ADP) 0.005 M, Hill coefficient(Phosphoenolpyruvate) 1.7, concentration(Phosphoenolpyruvate) 0 to 0.01 M, concentration(Fructose 1,6-bisphosphate) 0.0002 M
  ADP + Phosphoenolpyruvate => Pyruvate + ATP; activated by Fructose 1,6-bisphosphate; rate law Hill Cooperativity; pH 7.5, 25 °C; concentration(Fructose 1,6-bisphosphate) 0.0008 M, Hill coefficient(Phosphoenolpyruvate) 1, concentration(unknown compound) 0.00022 mg/ml, concentration(Phosphoenolpyruvate) 0 to 0.01 M, concentration(ADP) 0.005 M, Km(Phosphoenolpyruvate) 0.00014 M
  ADP + Phosphoenolpyruvate => Pyruvate + ATP; activated by Fructose 1,6-bisphosphate; rate law Hill Cooperativity; pH 7.5, 25 °C; concentration(ADP) 0.0002 to 0.005 M, Hill coefficient(Phosphoenolpyruvate) 1, concentration(unknown compound) 0.00029 mg/ml, concentration(Phosphoenolpyruvate) 0 to 0.001 M, Vmax 0.001633 katal g^-1, concentration(Fructose 1,6-bisphosphate) 0.002 M, Km(ADP) 0.001 M
  ADP + Phosphoenolpyruvate => Pyruvate + ATP; activated by Fructose 1,6-bisphosphate; rate law Hill Cooperativity; pH 7.5, 25 °C; concentration(Fructose 1,6-bisphosphate) 0.002 M, Vmax 0.001633 katal g^-1, Km(Phosphoenolpyruvate) 0.00017 M, concentration(ADP) 0 to 0.001 M, Hill coefficient(ADP) 1, concentration(Phosphoenolpyruvate) 4e-05 to 0.0008 M, concentration(unknown compound) 0.00029 mg/ml
  Phosphoenolpyruvate + ADP => Pyruvate + ATP; activated by Fructose 1,6-bisphosphate; inhibited by Potassium sulfate; concentration(ADP) 0.005 M, IC50(Potassium sulfate) 0.021 M, concentration(Potassium sulfate) 0 to 0.04 M, concentration(Phosphoenolpyruvate) 0.002 M, concentration(Fructose 1,6-bisphosphate) 0.002 M, concentration(Enzyme) 0.00015 mg/ml
  Phosphoenolpyruvate + ADP => Pyruvate + ATP; activated by Fructose 1,6-bisphosphate; inhibited by Phosphate; concentration(Phosphoenolpyruvate) 0.002 M, concentration(Phosphate) 0 to 0.004 M, concentration(Enzyme) 0.00015 mg/ml, IC50(Phosphate) 0.0013 M, concentration(Fructose 1,6-bisphosphate) 0.002 M, concentration(ADP) 0.005 M
  Phosphoenolpyruvate + ADP => ATP + Pyruvate; activated by Fructose 1,6-bisphosphate; concentration(Phosphoenolpyruvate) 0.002 M, IC50(ATP) 0.005 M, concentration(ADP) 0.005 M, concentration(Fructose 1,6-bisphosphate) 0.0002 M, concentration(ATP) 0.005 M
  Phosphoenolpyruvate + ADP => Pyruvate + ATP; activated by Fructose 1,6-bisphosphate; pH 7.5, 25 °C; concentration(ADP) 0.005 M, Km(Fructose 1,6-bisphosphate) 7e-05 M, concentration(Fructose 1,6-bisphosphate) 0 to 0.002 M, concentration(Phosphoenolpyruvate) 0.002 M
  ADP + Phosphoenolpyruvate => Pyruvate + ATP; activated by Fructose 1,6-bisphosphate; rate law Hill Cooperativity; pH 7.5, 25 °C; concentration(unknown compound) 0.00029 mg/ml, Hill coefficient(ADP) 1.2, Km(Phosphoenolpyruvate) 0.00014 M, concentration(Fructose 1,6-bisphosphate) 0.0002 M, concentration(Phosphoenolpyruvate) 0.002 M, concentration(ADP) 0 to 0.005 M
  ADP + Phosphoenolpyruvate => ATP + Pyruvate; activated by Fructose 1,6-bisphosphate; rate law Hill Cooperativity; pH 7.5, 25 °C; concentration(Fructose 1,6-bisphosphate) 8e-05 M, concentration(ADP) 0 to 0.005 M, concentration(Phosphoenolpyruvate) 0.002 M, concentration(unknown compound) 0.00029 mg/ml, Km(Phosphoenolpyruvate) 0.00014 M, Hill coefficient(ADP) 1.6
Lactococcus lactis subsp. lactis: pyruvate kinase (EC 2.7.1.40), pyk (Q07637). Source: Pyruvate kinase from Streptococcus lactis (PMID 6818419).
  ADP + Phosphoenolpyruvate => Pyruvate + ATP; activated by Fructose 1,6-bisphosphate; inhibited by AMP; cofactor Mg2+; concentration(Mg2+) 0.008 M, concentration(Phosphoenolpyruvate) 0.001 M, IC50(AMP) 0.007 M, concentration(ADP) 0.005 M, concentration(Fructose 1,6-bisphosphate) 0.001 M
  ADP + Phosphoenolpyruvate => ATP + Pyruvate; activated by Fructose 1,6-bisphosphate; cofactor Mg2+; concentration(Mg2+) 0.008 M, IC50(ATP) 0.0023 M, concentration(Phosphoenolpyruvate) 0.001 M, concentration(ADP) 0.005 M, concentration(Fructose 1,6-bisphosphate) 0.001 M
  ADP + Phosphoenolpyruvate => Pyruvate + ATP; activated by Fructose 1,6-bisphosphate; cofactor Mg2+; rate law Hill Cooperativity; pH 7.5, 25 °C; concentration(ADP) 0.005 M, Hill coefficient(Phosphoenolpyruvate) 1.92, concentration(Phosphoenolpyruvate) 0 to 0.001 M, concentration(Fructose 1,6-bisphosphate) 0.00015 M, S_half(Phosphoenolpyruvate) 0.00038 M, concentration(Mg2+) 0.008 M
  ADP + Phosphoenolpyruvate => ATP + Pyruvate; activated by Fructose 1,6-bisphosphate; cofactor Mg2+; rate law Hill Cooperativity; pH 7.5, 25 °C; Hill coefficient(Phosphoenolpyruvate) 1.37, concentration(ADP) 0.005 M, concentration(Mg2+) 0.008 M, S_half(Phosphoenolpyruvate) 0.00011 M, concentration(Phosphoenolpyruvate) 0 to 0.001 M, concentration(Fructose 1,6-bisphosphate) 0.001 M
  ADP + Phosphoenolpyruvate => ATP + Pyruvate; activated by Fructose 1,6-bisphosphate; cofactor Mg2+; rate law Hill Cooperativity; pH 7.5, 25 °C; concentration(Phosphoenolpyruvate) 0.001 M, Hill coefficient(ADP) 1.5, concentration(Fructose 1,6-bisphosphate) 0.0001 M, concentration(Mg2+) 0.008 M, S_half(ADP) 0.0021 M, concentration(ADP) 0 to 0.005 M
  Phosphoenolpyruvate + ADP => ATP + Pyruvate; activated by Fructose 1,6-bisphosphate; cofactor Mg2+; rate law Hill Cooperativity; pH 7.5, 25 °C; Hill coefficient(ADP) 1, concentration(Mg2+) 0.008 M, concentration(Fructose 1,6-bisphosphate) 0.001 M, S_half(ADP) 0.0013 M, concentration(Phosphoenolpyruvate) 0.001 M, concentration(ADP) 0 to 0.005 M
  Phosphoenolpyruvate + ADP => Pyruvate + ATP; activated by Fructose 1,6-bisphosphate; inhibited by AMP; cofactor Mg2+; pH 7.5, 25 °C; concentration(Fructose 1,6-bisphosphate) 0.001 M, concentration(ADP) 0.005 M, Activation constant(Mg2+) 0.0009 M, concentration(Phosphoenolpyruvate) 0.001 M
  ADP + Phosphoenolpyruvate => Pyruvate + ATP; activated by Fructose 1,6-bisphosphate; inhibited by AMP; cofactor K+; pH 7.5, 25 °C; concentration(Phosphoenolpyruvate) 0.001 M, concentration(ADP) 0.005 M, concentration(Fructose 1,6-bisphosphate) 0.001 M, Activation constant(K+) 0.0094 M
  Phosphoenolpyruvate + ADP => ATP + Pyruvate; activated by Fructose 1,6-bisphosphate; inhibited by AMP; cofactor NH4+; pH 7.5, 25 °C; concentration(Fructose 1,6-bisphosphate) 0.001 M, Activation constant(NH4+) 0.007 M, concentration(Phosphoenolpyruvate) 0.001 M, concentration(ADP) 0.005 M
  Phosphoenolpyruvate + ADP => Pyruvate + ATP; activated by Fructose 1,6-bisphosphate; inhibited by AMP; cofactor Mn2+; pH 7.5, 25 °C; concentration(Fructose 1,6-bisphosphate) 0.001 M, Activation constant(Mn2+) 0.00046 M, concentration(ADP) 0.005 M, concentration(Phosphoenolpyruvate) 0.001 M
  ADP + Phosphoenolpyruvate => Pyruvate + ATP; activated by Fructose 1,6-bisphosphate; inhibited by AMP; cofactor Co2+; pH 7.5, 25 °C; concentration(ADP) 0.005 M, Activation constant(Co2+) 0.0009 M, concentration(Fructose 1,6-bisphosphate) 0.001 M, concentration(Phosphoenolpyruvate) 0.001 M
Lactococcus lactis subsp. lactis: pyruvate kinase (EC 2.7.1.40), pyk (Q07637). Source: Purification and properties of pyruvate kinase from Streptococcus lactis (PMID 820379).
  Phosphoenolpyruvate + ADP => Pyruvate + ATP; activated by Fructose 1,6-bisphosphate; inhibited by Maleate; cofactor K+, Mg2+; concentration(Phosphoenolpyruvate) 0.001 M, concentration(Mg2+) 0.00333 M, concentration(Maleate) 0.01 to 0.1 M, concentration(Fructose 1,6-bisphosphate) 0.001 M, concentration(ADP) 0.0033 M, concentration(Enzyme) 0.00067 mg/ml, IC50(Maleate) 0.03 M, concentration(K+) 0.0133 M
  Phosphoenolpyruvate + ADP => ATP + Pyruvate; activated by Fructose 1,6-bisphosphate; inhibited by Tromethamine; cofactor Mg2+, K+; concentration(2-Amino-2-(hydroxymethyl)-1,3-propanediol) 0.005 to 0.1 M, concentration(Fructose 1,6-bisphosphate) 0.001 M, concentration(K+) 0.0133 M, concentration(Phosphoenolpyruvate) 0.001 M, concentration(ADP) 0.0033 M, concentration(Mg2+) 0.00333 M, concentration(Enzyme) 0.00067 mg/ml, IC50(2-Amino-2-(hydroxymethyl)-1,3-propanediol) 0.022 M
  Phosphoenolpyruvate + ADP => ATP + Pyruvate; activated by Fructose 1,6-bisphosphate; inhibited by Phosphate; cofactor Mg2+, K+; rate law Inhibition; pH 7.5, 25 °C; concentration(Phosphoenolpyruvate) 0.001 M, concentration(ADP) 0.0033 M, concentration(unknown compound) 0.00067 mg/ml, concentration(K+) 0.0133 M, concentration(Fructose 1,6-bisphosphate) 0.001 M, concentration(Phosphate) 0.0002 to 0.002 M, Hill coefficient(Phosphate) 3, IC50(Phosphate) 0.00065 M, concentration(Mg2+) 0.00333 M
  Phosphoenolpyruvate + ADP => Pyruvate + ATP; activated by Fructose 1,6-bisphosphate; cofactor Mg2+, K+; pH 7.5, 25 °C; concentration(K+) 0.0133 M, Km(ADP) 0.0012 to 0.0013 M, concentration(Fructose 1,6-bisphosphate) 0.001 M, concentration(Mg2+) 0.00333 M, concentration(unknown compound) 0.00067 mg/ml, concentration(Phosphoenolpyruvate) 0.0001 to 0.001 M, concentration(ADP) 0.0001 to 0.002 M
  Phosphoenolpyruvate + ADP => Pyruvate + ATP; activated by Fructose 1,6-bisphosphate; cofactor Mg2+, K+; pH 7.5, 25 °C; Km(Phosphoenolpyruvate) 0.00013 M, concentration(Mg2+) 0.00333 M, concentration(Fructose 1,6-bisphosphate) 0.001 M, concentration(K+) 0.0133 M, concentration(unknown compound) 0.00067 mg/ml, concentration(Phosphoenolpyruvate) 0.0001 to 0.001 M, concentration(ADP) 0.0033 M
  ADP + Phosphoenolpyruvate => Pyruvate + ATP; activated by Fructose 1,6-bisphosphate; cofactor K+, Mg2+; rate law Hill Cooperativity; pH 7.5, 25 °C; concentration(Mg2+) 0.00333 M, S_half(Fructose 1,6-bisphosphate) 0.00016 M, concentration(ADP) 0.0033 M, concentration(Phosphoenolpyruvate) 0.001 M, concentration(K+) 0.0133 M, concentration(unknown compound) 0.00083 mg/ml, concentration(Fructose 1,6-bisphosphate) 1e-05 to 0.001 M, Hill coefficient(Fructose 1,6-bisphosphate) 2.5
  Phosphoenolpyruvate + ADP => Pyruvate + ATP; activated by Fructose 1,6-bisphosphate; cofactor K+, Mg2+; rate law Hill Cooperativity; pH 7.5, 25 °C; concentration(Phosphoenolpyruvate) 0.0006 M, concentration(Mg2+) 0.00333 M, Hill coefficient(Fructose 1,6-bisphosphate) 2.6, concentration(ADP) 0.0033 M, concentration(unknown compound) 0.00083 mg/ml, S_half(Fructose 1,6-bisphosphate) 0.00018 M, concentration(Fructose 1,6-bisphosphate) 1e-05 to 0.001 M, concentration(K+) 0.0133 M
  ADP + Phosphoenolpyruvate => Pyruvate + ATP; activated by Fructose 1,6-bisphosphate; cofactor Mg2+, K+; rate law Hill Cooperativity; pH 7.5, 25 °C; Hill coefficient(Fructose 1,6-bisphosphate) 2.6, concentration(Mg2+) 0.00333 M, concentration(K+) 0.0133 M, concentration(Phosphoenolpyruvate) 0.0004 M, S_half(Fructose 1,6-bisphosphate) 0.00021 M, concentration(Fructose 1,6-bisphosphate) 1e-05 to 0.001 M, concentration(unknown compound) 0.00083 mg/ml, concentration(ADP) 0.0033 M
  ADP + Phosphoenolpyruvate => ATP + Pyruvate; activated by Fructose 1,6-bisphosphate; cofactor Mg2+, K+; rate law Hill Cooperativity; pH 7.5, 25 °C; Hill coefficient(Fructose 1,6-bisphosphate) 2.6, concentration(unknown compound) 0.00083 mg/ml, concentration(Fructose 1,6-bisphosphate) 1e-05 to 0.001 M, S_half(Fructose 1,6-bisphosphate) 0.00029 M, concentration(Mg2+) 0.00333 M, concentration(K+) 0.0133 M, concentration(ADP) 0.0033 M, concentration(Phosphoenolpyruvate) 0.0002 M
  Phosphoenolpyruvate + ADP => ATP + Pyruvate; activated by Fructose 1,6-bisphosphate; cofactor K+, Mg2+; rate law Hill Cooperativity; pH 7.5, 25 °C; concentration(unknown compound) 0.00067 mg/ml, concentration(Phosphoenolpyruvate) 1e-05 to 0.001 M, concentration(Mg2+) 0.00333 M, Hill coefficient(Phosphoenolpyruvate) 1.37, concentration(ADP) 0.0033 M, S_half(Phosphoenolpyruvate) 0.00011 M, concentration(Fructose 1,6-bisphosphate) 0.001 M, concentration(K+) 0.0133 M
  Phosphoenolpyruvate + ADP => ATP + Pyruvate; activated by Fructose 1,6-bisphosphate; cofactor K+, Mg2+; rate law Hill Cooperativity; pH 7.5, 25 °C; S_half(Phosphoenolpyruvate) 0.00016 M, concentration(Phosphoenolpyruvate) 1e-05 to 0.001 M, concentration(ADP) 0.0033 M, concentration(Fructose 1,6-bisphosphate) 0.0004 M, concentration(Mg2+) 0.00333 M, concentration(unknown compound) 0.00067 mg/ml, Hill coefficient(Phosphoenolpyruvate) 1.47, concentration(K+) 0.0133 M
  ADP + Phosphoenolpyruvate => Pyruvate + ATP; activated by Fructose 1,6-bisphosphate; cofactor K+, Mg2+; rate law Hill Cooperativity; pH 7.5, 25 °C; S_half(Phosphoenolpyruvate) 0.00028 M, concentration(ADP) 0.0033 M, concentration(Phosphoenolpyruvate) 1e-05 to 0.001 M, concentration(unknown compound) 0.00067 mg/ml, concentration(Fructose 1,6-bisphosphate) 0.00025 M, Hill coefficient(Phosphoenolpyruvate) 1.7, concentration(Mg2+) 0.00333 M, concentration(K+) 0.0133 M
  Phosphoenolpyruvate + ADP => Pyruvate + ATP; activated by Fructose 1,6-bisphosphate; cofactor Mg2+, K+; rate law Hill Cooperativity; pH 7.5, 25 °C; Hill coefficient(Phosphoenolpyruvate) 1.92, concentration(Mg2+) 0.00333 M, concentration(Phosphoenolpyruvate) 1e-05 to 0.001 M, concentration(ADP) 0.0033 M, concentration(K+) 0.0133 M, S_half(Phosphoenolpyruvate) 0.00038 M, concentration(Fructose 1,6-bisphosphate) 0.00015 M, concentration(unknown compound) 0.00067 mg/ml
  ADP + Phosphoenolpyruvate => ATP + Pyruvate; activated by Fructose 1,6-bisphosphate; cofactor Mg2+, K+; rate law Hill Cooperativity; pH 7.5, 25 °C; concentration(unknown compound) 0.00067 mg/ml, concentration(Phosphoenolpyruvate) 0.001 M, concentration(ADP) 0.0001 to 0.01 M, S_half(ADP) 0.0013 M, concentration(Mg2+) 0.00333 M, concentration(K+) 0.0133 M, concentration(Fructose 1,6-bisphosphate) 0.001 M, Hill coefficient(ADP) 1
  Phosphoenolpyruvate + ADP => Pyruvate + ATP; activated by Fructose 1,6-bisphosphate; cofactor K+, Mg2+; rate law Hill Cooperativity; pH 7.5, 25 °C; concentration(Fructose 1,6-bisphosphate) 0.00025 M, concentration(Phosphoenolpyruvate) 0.001 M, S_half(ADP) 0.002 M, Hill coefficient(ADP) 1, concentration(K+) 0.0133 M, concentration(ADP) 0.0001 to 0.01 M, concentration(unknown compound) 0.00067 mg/ml, concentration(Mg2+) 0.00333 M
  ADP + Phosphoenolpyruvate => Pyruvate + ATP; activated by Fructose 1,6-bisphosphate; cofactor K+, Mg2+; rate law Hill Cooperativity; pH 7.5, 25 °C; Hill coefficient(ADP) 1.5, concentration(ADP) 0.0001 to 0.01 M, S_half(ADP) 0.0021 M, concentration(Mg2+) 0.00333 M, concentration(unknown compound) 0.00067 mg/ml, concentration(K+) 0.0133 M, concentration(Phosphoenolpyruvate) 0.001 M, concentration(Fructose 1,6-bisphosphate) 0.0001 M
  Phosphoenolpyruvate + ADP => Pyruvate + ATP; activated by Fructose 1,6-bisphosphate; inhibited by Phosphate; cofactor K+, Mg2+; concentration(Phosphate) 0.001 M, concentration(Fructose 1,6-bisphosphate) 0.001 M, concentration(ADP) 0.0033 M, concentration(Enzyme) 0.00083 mg/ml, S_half(Phosphoenolpyruvate) 0.005 M, concentration(K+) 0.0133 M, concentration(Mg2+) 0.00333 M, Vmax 0.001333 katal g^-1
  ADP + Phosphoenolpyruvate => Pyruvate + ATP; activated by Fructose 1,6-bisphosphate; cofactor Mg2+, K+; concentration(Fructose 1,6-bisphosphate) 0.001 M, concentration(Enzyme) 0.00083 mg/ml, concentration(Mg2+) 0.00333 M, concentration(ADP) 0.0033 M, concentration(K+) 0.0133 M, Vmax 0.001217 katal g^-1, S_half(Phosphoenolpyruvate) 0.00018 M
  Phosphoenolpyruvate + ADP => Pyruvate + ATP; activated by Fructose 1,6-bisphosphate; inhibited by Phosphate; cofactor K+, Mg2+; concentration(Phosphate) 0.001 M, concentration(ADP) 0.0033 M, concentration(K+) 0.0133 M, concentration(Mg2+) 0.00333 M, concentration(Phosphoenolpyruvate) 0.001 M, S_half(Fructose 1,6-bisphosphate) 0.00093 M, concentration(Enzyme) 0.00083 mg/ml, Vmax 0.00055 katal g^-1
  ADP + Phosphoenolpyruvate => ATP + Pyruvate; activated by Fructose 1,6-bisphosphate; cofactor K+, Mg2+; concentration(ADP) 0.0033 M, concentration(K+) 0.0133 M, S_half(Fructose 1,6-bisphosphate) 0.00016 M, concentration(Enzyme) 0.00083 mg/ml, concentration(Mg2+) 0.00333 M, Vmax 0.001233 katal g^-1, concentration(Phosphoenolpyruvate) 0.001 M
Mucor rouxii: pyruvate kinase (EC 2.7.1.40). Source: Activation of pyruvate kinase of Mucor Rouxii by manganese ions (PMID 11947377).
  Phosphoenolpyruvate + ADP => Pyruvate + ATP; rate law Hill Cooperativity; pH 7.4, 30 °C; concentration(unknown compound) 0.08 to 0.12 mg/ml, concentration(ADP) 0.004 M, S_half(Phosphoenolpyruvate) 0.0033 M, concentration(Phosphoenolpyruvate) 0 to 0.008 M, Hill coefficient(Phosphoenolpyruvate) 3.6
  Phosphoenolpyruvate + ADP => ATP + Pyruvate; activated by Fructose 1,6-bisphosphate; rate law Hill Cooperativity; pH 7.4, 30 °C; Hill coefficient(Phosphoenolpyruvate) 1, concentration(ADP) 0.004 M, concentration(Phosphoenolpyruvate) 0 to 0.0035 M, S_half(Phosphoenolpyruvate) 0.00025 M, concentration(Fructose 1,6-bisphosphate) 0.002 M, concentration(unknown compound) 0.08 to 0.12 mg/ml
  ADP + Phosphoenolpyruvate => Pyruvate + ATP; activated by Fructose 1,6-bisphosphate; rate law Hill Cooperativity; pH 7.4, 30 °C; concentration(unknown compound) 0.08 to 0.12 mg/ml, concentration(Phosphoenolpyruvate) 0.00025 M, concentration(Fructose 1,6-bisphosphate) 0 to 0.0015 M, S_half(Fructose 1,6-bisphosphate) 0.0002 M, concentration(ADP) 0.004 M, Hill coefficient(Fructose 1,6-bisphosphate) 1.9
  Phosphoenolpyruvate + ADP => Pyruvate + ATP; activated by Mn2+; rate law Hill Cooperativity; pH 7.4, 30 °C; concentration(Mn2+) 0 to 0.005 M, concentration(unknown compound) 0.08 to 0.12 mg/ml, Hill coefficient(Mn2+) 3.25, concentration(Phosphoenolpyruvate) 0.00025 M, S_half(Mn2+) 0.0017 M, concentration(ADP) 0.004 M
  Phosphoenolpyruvate + ADP => ATP + Pyruvate; activated by Mn2+; rate law Hill Cooperativity; pH 7.4, 30 °C; concentration(ADP) 0.004 M, concentration(Phosphoenolpyruvate) 0 to 0.0075 M, Hill coefficient(Phosphoenolpyruvate) 1.25, concentration(unknown compound) 0.08 to 0.12 mg/ml, concentration(Mn2+) 0.003 M, S_half(Phosphoenolpyruvate) 0.0002 M
Mus musculus: pyruvate kinase (EC 2.7.1.40).
  Phosphoenolpyruvate + ADP => Pyruvate + ATP; rate law Michaelis-Menten; pH 7, 38 °C; Km(Phosphoenolpyruvate) 5.5e-05 M, concentration(ADP) 0.0014 M
  ADP + Phosphoenolpyruvate => Pyruvate + ATP; rate law Michaelis-Menten; pH 7, 26 °C; concentration(Phosphoenolpyruvate) 2.4e-05 M, Km(ADP) 0.00018 M
  ADP + Phosphoenolpyruvate => ATP + Pyruvate; rate law Noncompetitive product inhibition; pH 7; Ki(ATP) 0.001 M
Mus musculus: pyruvate kinase (EC 2.7.1.40). Source: Competition of several enzymes for a common substrate: a possible model of cellular events (PMID 5367801).
  Phosphoenolpyruvate + ADP => ATP + Pyruvate; tissue melanoma cell; rate law Michaelis-Menten; pH 7.6, 30 °C; Km(Phosphoenolpyruvate) 0.00014 M, Vmax 7e-06 mol s^-1 g^-1
Mus musculus: pyruvate kinase (EC 2.7.1.40), Pkm (P52480). Source: Increased glucose metabolism and ATP level in brain tissue of Huntington's disease transgenic mice (PMID 18721135).
  Pyruvate + ATP => Phosphoenolpyruvate + ADP; tissue brain; Vmax 1.447e-05 ± 2.167e-06 mol s^-1 g^-1
  Pyruvate + ATP => Phosphoenolpyruvate + ADP; tissue brain; Vmax 1.065e-05 ± 1.067e-06 mol s^-1 g^-1
  Pyruvate + ATP => ADP + Phosphoenolpyruvate; tissue brain; Vmax 5.967e-06 ± 6.833e-07 mol s^-1 g^-1
  Pyruvate + ATP => Phosphoenolpyruvate + ADP; tissue brain; Vmax 8.667e-06 ± 1.117e-06 mol s^-1 g^-1
Mus musculus: pyruvate kinase (EC 2.7.1.40), Pkm (P52480). Source: Glycolytic and gluconeogenic enzyme activities in parenchymal and non-parenchymal cells from mouse liver (PMID 4262895).
  ATP + Pyruvate => Phosphoenolpyruvate + ADP; tissue nonparenchymal liver cell; rate law Michaelis-Menten; pH 7.5, 30 °C; Km(Phosphoenolpyruvate) 0.00017 M, Vmax 3.333e-06 M s^-1, concentration(Phosphoenolpyruvate) 0 to 0.004 M, concentration(ADP) 0.002 M
Mus musculus: pyruvate kinase (EC 2.7.1.40), Pkm (P52480). Source: Purification and properties of mouse pyruvate kinases K and M and of a modified K subunit (PMID 6784752).
  ADP + Phosphoenolpyruvate => ATP + Pyruvate; tissue skeletal muscle; S_half(Phosphoenolpyruvate) 3.5e-05 M, Vmax 0.006158 ± 0.000195 katal g^-1, concentration(ADP) 0.00043 M, concentration(Phosphoenolpyruvate) 0 to 0.002 M
  Phosphoenolpyruvate + ADP => ATP + Pyruvate; tissue skeletal muscle; activated by Fructose 1,6-bisphosphate; concentration(Phosphoenolpyruvate) 0 to 0.002 M, concentration(Fructose 1,6-diphosphate) 5e-05 M, concentration(ADP) 0.00043 M, S_half(Phosphoenolpyruvate) 2.8e-05 M
  ADP + Phosphoenolpyruvate => ATP + Pyruvate; tissue skeletal muscle; Vmax 0.006158 katal g^-1, S_half(ADP) 0.00028 M, concentration(ADP) 0 to 0.00043 M
  Phosphoenolpyruvate + ADP => ATP + Pyruvate; tissue skeletal muscle; activated by Fructose 1,6-bisphosphate; concentration(Fructose 1,6-diphosphate) 5e-05 M, concentration(ADP) 0 to 0.00043 M, S_half(ADP) 0.0003 M
  Phosphoenolpyruvate + ADP => Pyruvate + ATP; tissue skeletal muscle; S_half(Phosphoenolpyruvate) 3.5e-05 M, concentration(ADP) 0.00043 M
  Phosphoenolpyruvate + ADP => Pyruvate + ATP; tissue skeletal muscle; activated by Fructose 1,6-bisphosphate; S_half(Phosphoenolpyruvate) 3.3e-05 M, concentration(Fructose 1,6-diphosphate) 5e-05 M, concentration(ADP) 0.00043 M
  Phosphoenolpyruvate + ADP => ATP + Pyruvate; tissue skeletal muscle; S_half(ADP) 0.00029 M, concentration(ADP) 0 to 0.00043 M
  Phosphoenolpyruvate + ADP => ATP + Pyruvate; tissue skeletal muscle; activated by Fructose 1,6-bisphosphate; concentration(Fructose 1,6-diphosphate) 5e-05 M, S_half(ADP) 0.00038 M, concentration(ADP) 0 to 0.00043 M
  ADP + Phosphoenolpyruvate => Pyruvate + ATP; tissue spleen; concentration(ADP) 0.00043 M, S_half(Phosphoenolpyruvate) 0.00019 M
  ADP + Phosphoenolpyruvate => ATP + Pyruvate; tissue spleen; activated by Fructose 1,6-bisphosphate; S_half(Phosphoenolpyruvate) 2.6e-05 M, concentration(ADP) 0.00043 M, concentration(Fructose 1,6-diphosphate) 5e-05 M
  Phosphoenolpyruvate + ADP => ATP + Pyruvate; tissue spleen; concentration(ADP) 0 to 0.00043 M, S_half(ADP) 0.00027 M
  ADP + Phosphoenolpyruvate => ATP + Pyruvate; tissue spleen; activated by Fructose 1,6-bisphosphate; concentration(ADP) 0 to 0.00043 M, concentration(Fructose 1,6-diphosphate) 5e-05 M, S_half(ADP) 0.0003 M
  ADP + Phosphoenolpyruvate => Pyruvate + ATP; tissue spleen; S_half(Phosphoenolpyruvate) 9e-05 M, concentration(ADP) 0.00043 M
  Phosphoenolpyruvate + ADP => Pyruvate + ATP; tissue spleen; activated by Fructose 1,6-bisphosphate; S_half(Phosphoenolpyruvate) 2.5e-05 M, concentration(ADP) 0.00043 M, concentration(Fructose 1,6-diphosphate) 5e-05 M
  ADP + Phosphoenolpyruvate => ATP + Pyruvate; tissue spleen; S_half(ADP) 0.00032 M, concentration(ADP) 0 to 0.00043 M
  Phosphoenolpyruvate + ADP => ATP + Pyruvate; tissue spleen; activated by Fructose 1,6-bisphosphate; concentration(ADP) 0 to 0.00043 M, S_half(ADP) 0.00038 M, concentration(Fructose 1,6-diphosphate) 5e-05 M
  Phosphoenolpyruvate + ADP => ATP + Pyruvate; S_half(Phosphoenolpyruvate) 0.00017 M, concentration(ADP) 0.00043 M
  ADP + Phosphoenolpyruvate => ATP + Pyruvate; activated by Fructose 1,6-bisphosphate; S_half(Phosphoenolpyruvate) 2.3e-05 M, concentration(ADP) 0.00043 M, concentration(Fructose 1,6-diphosphate) 5e-05 M
  ADP + Phosphoenolpyruvate => ATP + Pyruvate; concentration(ADP) 0 to 0.00043 M, S_half(ADP) 0.00012 M
  ADP + Phosphoenolpyruvate => Pyruvate + ATP; activated by Fructose 1,6-bisphosphate; concentration(ADP) 0 to 0.00043 M, concentration(Fructose 1,6-diphosphate) 5e-05 M, S_half(ADP) 0.00012 M
  Phosphoenolpyruvate + ADP => Pyruvate + ATP; concentration(ADP) 0.00043 M, S_half(Phosphoenolpyruvate) 0.0011 M
  ADP + Phosphoenolpyruvate => Pyruvate + ATP; activated by Fructose 1,6-bisphosphate; concentration(Fructose 1,6-diphosphate) 5e-05 M, concentration(ADP) 0.00043 M, S_half(Phosphoenolpyruvate) 2.6e-05 M
  ADP + Phosphoenolpyruvate => Pyruvate + ATP; S_half(ADP) 0.00025 M, concentration(ADP) 0 to 0.00043 M
  Phosphoenolpyruvate + ADP => Pyruvate + ATP; activated by Fructose 1,6-bisphosphate; S_half(ADP) 0.00028 M, concentration(ADP) 0 to 0.00043 M, concentration(Fructose 1,6-diphosphate) 5e-05 M